Organism: Neisseria meningitidis serogroup C (strain 053442)

Sub-pathway: AMP from IMP
Step 1 of 2: Adenylosuccinate synthetase, gene purA (NMCC_0779), UniProt A9M3P7, EC 6.3.4.4
  IMP + L-aspartate + GTP = N(6)-(1,2-dicarboxyethyl)-AMP + GDP + phosphate + 2 H(+) [RHEA:15753]
  Cofactors: Mg(2+)
  Location: Cytoplasm
  Evidence for the pathway: by sequence model

Pathway: AMP biosynthesis via de novo pathway (purine metabolism) in Neisseria meningitidis serogroup C (strain 053442).
